Reaction class: C1y-C2x:O2a-*:C1y+C1y-C1y+C2y; C1y-C2y:*-*:C1y+C6a+O2x-C2x+C6a+O2x
KEGG reaction class RC00705 (atom-type changes at the reaction centre, the different atoms and the matched atoms)

Substrate-product pairs
  Pectate / Oligosaccharide with 4-deoxy-alpha-D-gluc-4-enuronosyl group
  Pectate / 4-(4-Deoxy-alpha-D-gluc-4-enuronosyl)-D-galacturonate

Reactions
  Pectate <=> 4-(4-Deoxy-alpha-D-gluc-4-enuronosyl)-D-galacturonate + Pectate (R02361)
  Pectate <=> Oligosaccharide with 4-deoxy-alpha-D-gluc-4-enuronosyl group + Pectate (R08694)

Pathways
  Pentose and glucuronate interconversions (rn00040)
  Metabolic pathways (rn01100)
  Microbial metabolism in diverse environments (rn01120)

Orthologs
  pectate lyase [EC:4.2.2.2] (K01728)
  pectate disaccharide-lyase [EC:4.2.2.9] (K01731)
  pectate lyase C [EC:4.2.2.2 4.2.2.10] (K19551)
  pectate lyase [EC:4.2.2.2] (K22539)
  pectate disaccharide-lyase [EC:4.2.2.9] (K22994)
